ModelSEED model template for Gram-negative bacteria, version 7. Each reaction is followed by the functional roles that bring it into a model.

L-Serine + H+ + Palmitoyl-CoA => CoA + CO2 + 3-Dehydrosphinganine (rxn00948; conditional)
  requires: Serine palmitoyltransferase (EC 2.3.1.50) AND Aminotransferase class II, serine palmitoyltransferase like (EC 2.3.1.50)
NADP + Sphinganine <=> NADPH + H+ + 3-Dehydrosphinganine (rxn02134; conditional)
ATP + Ceramide => ADP + Ceramide phosphate (rxn01087; conditional)
H2O + Ceramide phosphate => Phosphate + H+ + Ceramide (rxn04378; conditional)
UDP-glucose + Ceramide <=> UDP + Glucocerebroside (rxn01088; conditional)
H2O + Glucocerebroside <=> D-Glucose + Ceramide (rxn01089; conditional)
UDP-galactose + Ceramide <=> UDP + Cerebroside (rxn01090; conditional)
H2O + Cerebroside <=> Galactose + Ceramide (rxn01091; conditional)
Ceramide + CDPethanolamine <=> CMP + 2 H+ + Ceramide phosphoethanolamine (rxn01092; conditional)
Ceramide + CDPcholine <=> CMP + H+ + Sphingomyelin (rxn01381; conditional)
H2O + Sphingomyelin <=> H+ + Ceramide + Phosphocholine (rxn01844; conditional)
Ceramide + CMPciliatine <=> CMP + 2 H+ + Ceramide ciliatine (rxn03369; conditional)
ATP + Sphingoid => ADP + Sphingosine 1-phosphate (rxn01411; conditional)
H2O + Sphingosine 1-phosphate => Phosphate + H+ + Sphingoid (rxn04377; conditional)
UDP-galactose + Sphingoid <=> UDP + Psychosine (rxn01413; conditional)
CDPcholine + Sphingoid <=> CMP + H+ + Sphingosyl-phosphocholine (rxn01414; conditional)
Sphingosyl-phosphocholine + Acyl-CoA => CoA + 2 H+ + Sphingomyelin (rxn06178; conditional)
H2O + Sphingomyelin <=> Choline + Ceramide phosphate (rxn01845; conditional)
Sphinganine 1-phosphate <=> Phosphoethanolamine + Hexadecanal (rxn01783; conditional)
H+ + Phosphoethanolamine + Hexadecenal <=> Sphingosine 1-phosphate (rxn03458; conditional)
ATP + Sphinganine => ADP + H+ + Sphinganine 1-phosphate (rxn02133; conditional)
H2O + Sphinganine 1-phosphate => Phosphate + Sphinganine (rxn04376; conditional)
NADPH + O2 + H+ + Sphinganine => H2O + NADP + Phytosphingosine (rxn04381; conditional)
UDP-galactose + Glucocerebroside <=> UDP + LacCer (rxn02408; conditional)
H2O + LacCer <=> beta D-Galactose + Glucocerebroside (rxn02409; conditional)
H2O + Cerebroside <=> Ceramide + beta D-Galactose (rxn02582; gapfilling)
UDP-galactose + Cerebroside <=> UDP + Digalactosylceramide (rxn02820; conditional)
3-phosphoadenylylsulfate + Digalactosylceramide <=> Adenosine 3-5-bisphosphate + H+ + Digalactosylceramidesulfate (rxn06854; conditional)
NADPH + O2 + H+ + Dihydroceramide => H2O + NADP + Ceramide II (rxn04382; conditional)
Sphingoid + Acyl-CoA => CoA + 2 H+ + Ceramide (rxn06012; conditional)
3-phosphoadenylylsulfate + Cerebroside <=> Adenosine 3-5-bisphosphate + H+ + Sulfatide (rxn06558; conditional)
H2O + Sulfatide <=> Sulfate + H+ + Cerebroside (rxn06798; conditional)
Sphinganine + Acyl-CoA => CoA + 2 H+ + Dihydroceramide (rxn07108; conditional)
H2O + LacCer <=> Galactose + Glucocerebroside (rxn11567; conditional)
H2O + Digalactosylceramide <=> Galactose + Cerebroside (rxn11587; conditional)

Name of this pathway: Sphingolipid metabolism